iE2348C_1286: Translation
Organism: Escherichia coli O127:H6 str. E2348/69
1 reaction and 1 gene.

- 2 H+ + Alpha-D-Ribose 5-phosphate + Uracil => H2O + Pseudouridine 5 phosphate C9H11N2O9P in the cytosol. Pseudouridylate synthase, encoded by E2348C_RS15395.